Sumoylation by RanBP2 regulates transcriptional repression
Source: NCI Pathway Interaction Database, through Pathway Commons. Organism: Homo sapiens.
Genes (15): HDAC1, HDAC4, MDM2, NUP153, NUP210, NUP214, NUP62, PIAS1, PIAS2, RAN, RANBP2, RANGAP1, SUMO1, UBE2I, XPO1
Pathway Commons derived these pairs by rule from the database's reactions. Any PMIDs belong to those reactions, and may not test the pair.

Binary relations derived from the pathway's reactions:
- Each of NUP153, NUP210, NUP214, NUP62, RANBP2 changes the state of HDAC1 [PMID 11960997, 12393750]; HDAC4 [PMID 12032081, 18691969]; MDM2 [PMID 10892746, 12393906, 20972456]; RAN [PMID 8113738, 9214382, 9512417, 9660920, 9837918, 10454574 and 22 more]; SUMO1 [PMID 10892746, 11960997, 12032081, 12393750]; XPO1 [PMID 8113738, 9837918, 10454574, 11124902, 11231581, 11289803 and 8 more].
- PIAS1 changes the state of MDM2 [PMID 12393906, 20972456]; SUMO1 [PMID 12393906, 16030353, 23751493, 26042670, 26151477].
- PIAS2 changes the state of MDM2 [PMID 12393906, 20972456]; SUMO1 [PMID 12393906].
- RANGAP1 changes the state of HDAC1 [PMID 11960997, 12393750]; HDAC4 [PMID 12032081]; MDM2 [PMID 10892746]; RAN [PMID 7878053, 10454574, 11231159, 11960997, 12032081, 12393750]; SUMO1 [PMID 10892746, 11960997, 12032081, 12393750]; XPO1 [PMID 10454574, 11960997, 12032081, 12393750].
- SUMO1 changes the state of RAN, XPO1 [PMID 10454574].
- UBE2I changes the state of HDAC1 [PMID 11960997, 12393750]; HDAC4 [PMID 12032081, 16166628]; MDM2 [PMID 10892746]; RAN, XPO1 [PMID 10454574, 11960997, 12032081, 12393750]; SUMO1 [PMID 10892746, 11960997, 12032081, 12393750].
- Each of NUP153, NUP210, NUP214, NUP62, RANBP2 controls transport of HDAC1, HDAC4; RAN [PMID 8113738, 9214382, 9512417, 9660920, 9837918, 11124902 and 18 more]; XPO1 [PMID 8113738, 9837918, 11124902, 11231581, 11289803, 11451485 and 4 more].
- Found in complexes with one another: NUP153, NUP210, NUP214, NUP62, RANBP2, RANGAP1, SUMO1, UBE2I [PMID 12791264, 14681455, 22194619, 22464730, 23090414, 24174529 and 7 more].
- Found in complexes with one another: HDAC1, SUMO1.
- Found in complexes with one another: HDAC4, SUMO1.
- Found in complexes with one another: MDM2, SUMO1.
- Found in complexes with one another: HDAC1, RAN, XPO1 [PMID 10209022, 10786834, 12453419].
- Found in complexes with one another: HDAC4, RAN, XPO1.